MNXR173347: Raucaffricine beta-D-glucohydrolase

Reaction: alpha-D-glucose + vomilenine = raucaffricine + H2O
Mass and charge balanced.
Compounds:
- alpha-D-glucose (MNXM1105027; chebi:17925), C6H12O6, charge 0, SMILES OC[C@H]1O[C@H](O)[C@H](O)[C@@H](O)[C@@H]1O
- vomilenine (MNXM726775; chebi:16408), C21H22N2O3, charge 0, SMILES C/C=C1/[C@@H](O)N2[C@H]3C[C@@H]1C1[C@@H](OC(C)=O)[C@@]4(C[C@@H]12)C3=NC1=C4C=CC=C1
- raucaffricine (MNXM1371434; chebi:17400), C27H32N2O8, charge 0, SMILES C/C=C1/[C@@H](O[C@@H]2O[C@H](CO)[C@@H](O)[C@H](O)[C@H]2O)N2[C@H]3C[C@@H]1C1[C@@H](OC(C)=O)[C@@]4(C[C@@H]12)C3=NC1=C4C=CC=C1
- H2O (WATER; mnx:WATER), H2O, charge 0, SMILES [H]O[H]
EC numbers: 3.2.1.125 (raucaffricine beta-glucosidase)

The same reaction in each source database:
- ModelSEED rxn15420 (Raucaffricine beta-D-glucohydrolase; R03703): H2O + Raucaffricine = Vomilenine + alpha-D-Glucose
